Histidine--tRNA ligase, cytoplasmic (gene HARS, UniProt P12081, HMDBP00645, locus 5q31.3); also called HisRS, Histidine--tRNA ligase, Histidyl-tRNA synthetase

Organism: Homo sapiens
Type: enzyme
EC: 6.1.1.21
Location: Cytoplasm
General function: Involved in nucleotide binding
Domains: HGTP_anticodon (PF03129), tRNA-synt_2b (PF00587), WHEP-TRS (PF00458)

Reactions:
Adenosine triphosphate + Histidine + tRNA(His) = Adenosine monophosphate + Pyrophosphate + L-histidyl-tRNA(His) (experimental data)
Adenosine triphosphate + Histidine + tRNA(His) = Adenosine monophosphate + Pyrophosphate + L-Histidyl-tRNA(His) (experimental data; R03655)

Pathways:
Aminoacyl-tRNA biosynthesis (map00970); Histidine metabolism (SMP00044); Histidinemia (SMP00191)

Associated metabolites:
Adenosine monophosphate; L-Histidine (PMID 17150756, 16741232); Pyrophosphate; Adenosine triphosphate; Phosphate

Gene Ontology:
Biological process: tRNA aminoacylation for protein translation; histidyl-tRNA aminoacylation
Cellular component: cytosol; cytoplasm
Component: cell part; intracellular part; cytoplasm
Function: binding; nucleotide binding; catalytic activity; nucleoside binding; purine nucleoside binding; adenyl nucleotide binding; adenyl ribonucleotide binding; atp binding; ligase activity; ligase activity, forming carbon-oxygen bonds; ligase activity, forming aminoacyl-trna and related compounds; aminoacyl-trna ligase activity; histidine-trna ligase activity
Molecular function: ATP binding; aminoacyl-tRNA ligase activity; histidine-tRNA ligase activity
Process: metabolic process; biosynthetic process; macromolecule metabolic process; cellular macromolecule metabolic process; rna metabolic process; ncrna metabolic process; trna metabolic process; trna aminoacylation; trna aminoacylation for protein translation; macromolecule biosynthetic process; cellular macromolecule biosynthetic process; translation; histidyl-trna aminoacylation

References:
PMID 15489334, PMID 19608861, PMID 19413330, PMID 7755634, PMID 1549469, PMID 3554142, PMID 8406012